MECP2: pathway-derived functional interactions
Reactome functional interaction network. Organism: Homo sapiens.

MECP2 acts on [activation, same complex, shared input] HDAC1, SIN3A.
MECP2 is acted on by [activation] STAT3.
MECP2 is acted on by [catalysis] AURKB, HIPK2.
MECP2 is functionally linked, without direction, to [catalysis, inhibition] CAMK4, PRKACA.
MECP2 is functionally linked, without direction, to [same complex, shared input] CREB1, DGCR8, FOXG1, GPS2, HDAC2, HDAC3, HTT, LBR, NCOR1, NCOR2, SOX2, TBL1X, TBL1XR1.
MECP2 is functionally linked, without direction, to [same complex] RBBP4, SAP18, SAP30, SIN3B.
MECP2 is functionally linked, without direction, to [same reaction] CALM3.